Pathway: GMP biosynthesis
Organism: Yersinia pestis

Class: Purine metabolism

Sub-pathway: GMP from XMP (L-Gln route)
Step 1 of 1: GMP synthase [glutamine-hydrolyzing], gene guaA (YPO2870), UniProt Q8ZCU4, EC 6.3.5.2
  XMP + L-glutamine + ATP + H2O = GMP + L-glutamate + AMP + diphosphate + 2 H(+) [RHEA:11680]
  Evidence for the pathway: by sequence model
